Organism: Mus musculus
Source: MitoCarta3.0 (Rath et al. 2021, PMID:33174596)

Members (15):
- Stx17 (syntaxin 17): (outer membrane)
- Rab24 (RAB24, member RAS oncogene family): (outer membrane)
- Oma1 (OMA1 zinc metallopeptidase): (inner membrane)
- Dnm1l (dynamin 1-like): (outer membrane)
- Mief2 (mitochondrial elongation factor 2): (outer membrane)
- Mff: (outer membrane)
- Mief1 (mitochondrial elongation factor 1): (MOM ,  Matrix)
- Fis1: (outer membrane)
- Armc10 (armadillo repeat containing 10): (outer membrane)
- Mul1 (mitochondrial ubiquitin ligase activator of NFKB 1): (outer membrane)
- Spire1 (spire type actin nucleation factor 1): (outer membrane)
- Mtfr2: (membrane)
- Slc25a46 (solute carrier family 25, member 46): (outer membrane)
- Mtfp1: (membrane)
- Mtfr1: (membrane)

Mitochondrial pathway: Fission
Parent terms: is a Mitochondrial dynamics and surveillance
